# Strigolactone ABC-rings <=> 5-Deoxystrigol
KEGG reaction R08989

Equation
Strigolactone ABC-rings <=> 5-Deoxystrigol

Compounds
Strigolactone ABC-rings (C18036, C14H18O3)
5-Deoxystrigol (C18037, C19H22O5)

Substrate-product pairs
Strigolactone ABC-rings / 5-Deoxystrigol (RC02398)

Pathways
Carotenoid biosynthesis (map00906)
Biosynthesis of secondary metabolites (map01110)

Comment
incomplete reaction
multi-step reaction (prenyltransfer, oxidation and cyclizing)
